EC 3.2.1.219: palatinase

Class: Hydrolases (EC 3.-.-.-) > Glycosylases (EC 3.2.-.-) > Glycosidases, i.e. enzymes hydrolyzing O- and S-glycosyl compounds (EC 3.2.1.-)
Reaction catalysed:
- 6-O-alpha-D-glucopyranosyl-D-fructose + H2O = alpha-D-glucose + D-fructose
Rhea reactions: 6-O-alpha-D-glucopyranosyl-D-fructose + H2O = alpha-D-glucose + D-fructose (RHEA:68808)
Comments:
- The enzyme, characterized from the bacterium Erwinia rhapontici, is specific for palatinose.
Pathways recorded on its proteins:
- Glycan degradation; palatinose degradation (1)

Swiss-Prot proteins (1 in 1 organisms):
- Erwinia rhapontici (Pectobacterium rhapontici): palQ (Q9AI62)
